ydfH
Escherichia coli K-12 MG1655, RegulonDB 14.5

Location: 1628352-1629038, forward strand
Promoter sequences: the transcription start is the capital letter

Genes in order:
1. rspR (b1540): DNA-binding transcriptional repressor RspR

Transcription units:
- rspR, from promoter ydfHp, start -26 from rspR, sequence tttatacccggcgtaactgccgggttattgcttgtcacaaaaaagtggtagactcatgcaGttaactcactcacaagcaag; activated by PhoB-phosphorylated. Weak evidence.
